Regulated operon: cydABCD
Species: Bacillus subtilis 168
Database: DBTBS 4.1

Genes; Synonyms; Direction; Genome position; function, COG ID and conserved groups, where given
cydA; yxkK; -; 3977791..3979197; COG1271C; cbdA-STA cydA-BAC
cydB; yxkL; -; 3976791..3977807; COG1294C
cydC; yxkM; -; 3975088..3976791; COG4988CO
cydD; yxkN; -; 3973364..3975091; COG4987CO
Operon evidence: Northern blotting (6.0 kb transcript)
Reference: Winstedt L, et al. (1998), Yoshida K, et al. (2000)
Comments: Various shorter transcripts were found by Yoshida, which may be a result of the mRNA molecule being highly unstable (see Winstedt).
Binding factor
Regulation; Location; Absolute position; Binding seq.(cis-element); Experimental evidence
CcpA; Negative; -8:-37; 3979398..3979427; CTTTATTTTTGAAATGAATCGTTGTAAAGT
Puri-Taneja A, et al. (2007): RG FT
ResD; Positive; -107:-58; 3979448..3979497; GCCGACATAAATAAGCAACAAAATAGACAAAAATCCGTCACATAGTGCGG
Puri-Taneja A, et al. (2007): RG FT
SigA; Promoter; -39:+9; 3979382..3979429; GGCTTTATTTTTGAAATGAATCGTTGTAAAGTACTTAATATGAACCAG
Winstedt L, et al. (1998): PE RG NB
YdiH; Negative; +64:+105; 3979286..3979327; TTTTGACACATTTGTGAAATATTGAGCAATATTTTTTTCGTC
Schau M, et al. (2004): RG FT Larsson JT, et al. (2005): RG DB Reents H, et al. (2006): RG
YdiH; Negative; +99:+140; 3979251..3979292; TTTCGTCTATTTTGTGAATTACTGATCAAAGTCTCGGTTCTA
Schau M, et al. (2004): RG FT Larsson JT, et al. (2005): RG DB Reents H, et al. (2006): RG
YdiH; Negative; +131:+172; 3979219..3979260; CTCGGTTCTATTTGTGAAGTAGTGAGCAAATTAACAGTTTTA
Schau M, et al. (2004): RG FT Larsson JT, et al. (2005): RG DB Reents H, et al. (2006): RG
Terminator sequence; Absolute position; Position from stop codon; Free energy [kcal/mol]
Downstream of
TAAAAGACAGCCCTAAAAGGCTGTCTTTTTTGTTTGAAAA >>>>>>> <<<<<<<
cydD
